An enzyme class
Reactions measured:
- ATP + L-Serine <-> Diphosphate + (L-Seryl)adenylate
- D-Glucose 1-phosphate + GDP-L-galactose <-> GDP-D-glucose + L-Galactose 1-phosphate
- D-Mannose 1-phosphate + GDP-L-galactose <-> GDP-D-mannose + L-Galactose 1-phosphate
- Diphosphate + GDP-L-galactose <-> GTP + L-Galactose 1-phosphate
- Phosphate + ADP alpha-D-glucoside <-> ADP + alpha-D-Glucose 1-phosphate
- UDPglucose + Galactose 1-phosphate <-> UDP + alpha-D-Glucose 1-phosphate + Galactose
- Galactose 1-phosphate + ADP alpha-D-glucoside <-> ADP + alpha-D-Glucose 1-phosphate + Galactose
- D-Mannose 1-phosphate + ADP alpha-D-glucoside <-> ADP + alpha-D-Glucose 1-phosphate + D-Mannose

EC 2.7.7, Nucleotidyltransferases (SABIO-RK enzyme)
Class: Transferases > Transferring phosphorous-containing groups > Nucleotidyltransferases